Type: complex
Organism: Homo sapiens

Targets:
1. [this complex] up-regulates the activity of MAPK14 by binding. PMID 17074887
2. [this complex] acts, with unknown effect, on ABL1 by binding. PMID 19470755
3. [this complex] acts, with unknown effect, on MAP3K5 by binding. PMID 22337877
4. [this complex] acts, with unknown effect, on MAP3K7 by binding. PMID 22337877

Regulator: CDON/SPAG9
Identifier: SIGNOR-C21
Members: SPAG9, CDON